S-adenosyl-L-methionine biosynthesis in Salmonella choleraesuis (strain SC-B67)

Class: Amino-acid biosynthesis

Sub-pathway: S-adenosyl-L-methionine from L-methionine
Step 1 of 1: S-adenosylmethionine synthase, gene metK (SCH_3030), UniProt Q57K26, EC 2.5.1.6
  L-methionine + ATP + H2O = S-adenosyl-L-methionine + phosphate + diphosphate [RHEA:21080]
  Cofactors: Mg(2+), K(+)
  Location: Cytoplasm
  Function: Catalyzes the formation of S-adenosylmethionine (AdoMet) from methionine and ATP. The overall synthetic reaction is composed of two sequential steps, AdoMet formation and the subsequent tripolyphosphate hydrolysis which occurs prior to release of AdoMet from the enzyme.
  Evidence for the pathway: by sequence model
